Automatic matches of the figure's words to Homo sapiens gene names (unchecked): LRP5, LRP6, DKK2, AXIN1, CTNNB1, SNAI2
Automatic matches of the figure's words to Mus musculus gene names (unchecked): Lrp5, Lrp6, Dkk2, Axin1, Ctnnb1, Snai2

Caption: During neural crest induction, Lrp6 mediates two independent signaling events triggered by Wnt8 and Dkk2 converging on β-catenin to promote neural crest formation (snai2 induction). The Lrp6/Wnt/Fzd complex signals through disheveled (DVL) leading to inhibition of GSK-3β and stabilization of β-catenin. The Lrp6/Dkk2 complex signals through an alternate pathway converging on β-catenin. The components of this alternate pathway are unknown.
Paper: Dkk2 promotes neural crest specification by activating Wnt/β-catenin signaling in a GSK3β independent manner. Arun Devotta, et al. eLife. 2018;7:e34404. PMC6056231, F9
Pathway figure: Neural crest induction by Dkk2 and Wnt8
